Curated chemical-gene interactions, Comparative Toxicogenomics Database (part 17 of 24)
Organism: Homo sapiens

- [NOG protein co-treated with the compound co-treated with dorsomorphin co-treated with 4-(5-benzo(1,3)dioxol-5-yl-4-pyridin-2-yl-1H-imidazol-2-yl)benzamide] results in decreased expression of SCAMP1-AS1 mRNA (PMID 27188386)
- [NOG protein co-treated with the compound co-treated with dorsomorphin co-treated with 4-(5-benzo(1,3)dioxol-5-yl-4-pyridin-2-yl-1H-imidazol-2-yl)benzamide] results in decreased expression of SCAMP1 mRNA (PMID 27188386)
- [NOG protein co-treated with the compound co-treated with dorsomorphin co-treated with 4-(5-benzo(1,3)dioxol-5-yl-4-pyridin-2-yl-1H-imidazol-2-yl)benzamide] results in decreased expression of SCARA3 mRNA (PMID 27188386)
- [NOG protein co-treated with the compound co-treated with dorsomorphin co-treated with 4-(5-benzo(1,3)dioxol-5-yl-4-pyridin-2-yl-1H-imidazol-2-yl)benzamide] results in decreased expression of SCN4B mRNA (PMID 27188386)
- [NOG protein co-treated with the compound co-treated with dorsomorphin co-treated with 4-(5-benzo(1,3)dioxol-5-yl-4-pyridin-2-yl-1H-imidazol-2-yl)benzamide] results in decreased expression of SCN7A mRNA (PMID 27188386)
- [NOG protein co-treated with the compound co-treated with dorsomorphin co-treated with 4-(5-benzo(1,3)dioxol-5-yl-4-pyridin-2-yl-1H-imidazol-2-yl)benzamide] results in decreased expression of SCOC-AS1 mRNA (PMID 27188386)
- [NOG protein co-treated with the compound co-treated with dorsomorphin co-treated with 4-(5-benzo(1,3)dioxol-5-yl-4-pyridin-2-yl-1H-imidazol-2-yl)benzamide] results in decreased expression of SCUBE2 mRNA (PMID 27188386)
- [NOG protein co-treated with the compound co-treated with dorsomorphin co-treated with 4-(5-benzo(1,3)dioxol-5-yl-4-pyridin-2-yl-1H-imidazol-2-yl)benzamide] results in decreased expression of SDHAF4 mRNA (PMID 27188386)
- [NOG protein co-treated with the compound co-treated with dorsomorphin co-treated with 4-(5-benzo(1,3)dioxol-5-yl-4-pyridin-2-yl-1H-imidazol-2-yl)benzamide] results in decreased expression of SEC14L5 mRNA (PMID 27188386)
- [NOG protein co-treated with the compound co-treated with dorsomorphin co-treated with 4-(5-benzo(1,3)dioxol-5-yl-4-pyridin-2-yl-1H-imidazol-2-yl)benzamide] results in decreased expression of SEC24B-AS1 mRNA (PMID 27188386)
- [NOG protein co-treated with the compound co-treated with dorsomorphin co-treated with 4-(5-benzo(1,3)dioxol-5-yl-4-pyridin-2-yl-1H-imidazol-2-yl)benzamide] results in decreased expression of SELENBP1 mRNA (PMID 27188386)
- [NOG protein co-treated with the compound co-treated with dorsomorphin co-treated with 4-(5-benzo(1,3)dioxol-5-yl-4-pyridin-2-yl-1H-imidazol-2-yl)benzamide] results in decreased expression of SELENOM mRNA (PMID 27188386)
- [NOG protein co-treated with the compound co-treated with dorsomorphin co-treated with 4-(5-benzo(1,3)dioxol-5-yl-4-pyridin-2-yl-1H-imidazol-2-yl)benzamide] results in decreased expression of SELENOW mRNA (PMID 27188386)
- [NOG protein co-treated with the compound co-treated with dorsomorphin co-treated with 4-(5-benzo(1,3)dioxol-5-yl-4-pyridin-2-yl-1H-imidazol-2-yl)benzamide] results in decreased expression of SEMA3G mRNA (PMID 27188386)
- [NOG protein co-treated with the compound co-treated with dorsomorphin co-treated with 4-(5-benzo(1,3)dioxol-5-yl-4-pyridin-2-yl-1H-imidazol-2-yl)benzamide] results in decreased expression of SEMA4C mRNA (PMID 27188386)
- [NOG protein co-treated with the compound co-treated with dorsomorphin co-treated with 4-(5-benzo(1,3)dioxol-5-yl-4-pyridin-2-yl-1H-imidazol-2-yl)benzamide] results in decreased expression of SEMA4D mRNA (PMID 27188386)
- [NOG protein co-treated with the compound co-treated with dorsomorphin co-treated with 4-(5-benzo(1,3)dioxol-5-yl-4-pyridin-2-yl-1H-imidazol-2-yl)benzamide] results in decreased expression of SEMA5B mRNA (PMID 27188386)
- [NOG protein co-treated with the compound co-treated with dorsomorphin co-treated with 4-(5-benzo(1,3)dioxol-5-yl-4-pyridin-2-yl-1H-imidazol-2-yl)benzamide] results in decreased expression of SEMA6B mRNA (PMID 27188386)
- [NOG protein co-treated with the compound co-treated with dorsomorphin co-treated with 4-(5-benzo(1,3)dioxol-5-yl-4-pyridin-2-yl-1H-imidazol-2-yl)benzamide] results in decreased expression of SENP6 mRNA (PMID 27188386)
- [NOG protein co-treated with the compound co-treated with dorsomorphin co-treated with 4-(5-benzo(1,3)dioxol-5-yl-4-pyridin-2-yl-1H-imidazol-2-yl)benzamide] results in decreased expression of SEPTIN4 mRNA (PMID 27188386)
- [NOG protein co-treated with the compound co-treated with dorsomorphin co-treated with 4-(5-benzo(1,3)dioxol-5-yl-4-pyridin-2-yl-1H-imidazol-2-yl)benzamide] results in decreased expression of SEPTIN6 mRNA (PMID 27188386)
- [NOG protein co-treated with the compound co-treated with dorsomorphin co-treated with 4-(5-benzo(1,3)dioxol-5-yl-4-pyridin-2-yl-1H-imidazol-2-yl)benzamide] results in decreased expression of SERAC1 mRNA (PMID 27188386)
- [NOG protein co-treated with the compound co-treated with dorsomorphin co-treated with 4-(5-benzo(1,3)dioxol-5-yl-4-pyridin-2-yl-1H-imidazol-2-yl)benzamide] results in decreased expression of SERPINB1 mRNA (PMID 27188386)
- [NOG protein co-treated with the compound co-treated with dorsomorphin co-treated with 4-(5-benzo(1,3)dioxol-5-yl-4-pyridin-2-yl-1H-imidazol-2-yl)benzamide] results in decreased expression of SERPING1 mRNA (PMID 27188386)
- [NOG protein co-treated with the compound co-treated with dorsomorphin co-treated with 4-(5-benzo(1,3)dioxol-5-yl-4-pyridin-2-yl-1H-imidazol-2-yl)benzamide] results in decreased expression of SEZ6L2 mRNA (PMID 27188386)
- [NOG protein co-treated with the compound co-treated with dorsomorphin co-treated with 4-(5-benzo(1,3)dioxol-5-yl-4-pyridin-2-yl-1H-imidazol-2-yl)benzamide] results in decreased expression of SEZ6L mRNA (PMID 27188386)
- [NOG protein co-treated with the compound co-treated with dorsomorphin co-treated with 4-(5-benzo(1,3)dioxol-5-yl-4-pyridin-2-yl-1H-imidazol-2-yl)benzamide] results in decreased expression of SEZ6 mRNA (PMID 27188386)
- [NOG protein co-treated with the compound co-treated with dorsomorphin co-treated with 4-(5-benzo(1,3)dioxol-5-yl-4-pyridin-2-yl-1H-imidazol-2-yl)benzamide] results in decreased expression of SFI1 mRNA (PMID 27188386)
- [NOG protein co-treated with the compound co-treated with dorsomorphin co-treated with 4-(5-benzo(1,3)dioxol-5-yl-4-pyridin-2-yl-1H-imidazol-2-yl)benzamide] results in decreased expression of SFMBT1 mRNA (PMID 27188386)
- [NOG protein co-treated with the compound co-treated with dorsomorphin co-treated with 4-(5-benzo(1,3)dioxol-5-yl-4-pyridin-2-yl-1H-imidazol-2-yl)benzamide] results in decreased expression of SFRP1 mRNA (PMID 27188386)
- [NOG protein co-treated with the compound co-treated with dorsomorphin co-treated with 4-(5-benzo(1,3)dioxol-5-yl-4-pyridin-2-yl-1H-imidazol-2-yl)benzamide] results in decreased expression of SFRP2 mRNA (PMID 27188386)
- [NOG protein co-treated with the compound co-treated with dorsomorphin co-treated with 4-(5-benzo(1,3)dioxol-5-yl-4-pyridin-2-yl-1H-imidazol-2-yl)benzamide] results in decreased expression of SGCB mRNA (PMID 27188386)
- [NOG protein co-treated with the compound co-treated with dorsomorphin co-treated with 4-(5-benzo(1,3)dioxol-5-yl-4-pyridin-2-yl-1H-imidazol-2-yl)benzamide] results in decreased expression of SGO1 mRNA (PMID 27188386)
- [NOG protein co-treated with the compound co-treated with dorsomorphin co-treated with 4-(5-benzo(1,3)dioxol-5-yl-4-pyridin-2-yl-1H-imidazol-2-yl)benzamide] results in decreased expression of SGSM3 mRNA (PMID 27188386)
- [NOG protein co-treated with the compound co-treated with dorsomorphin co-treated with 4-(5-benzo(1,3)dioxol-5-yl-4-pyridin-2-yl-1H-imidazol-2-yl)benzamide] results in decreased expression of SH2D5 mRNA (PMID 27188386)
- [NOG protein co-treated with the compound co-treated with dorsomorphin co-treated with 4-(5-benzo(1,3)dioxol-5-yl-4-pyridin-2-yl-1H-imidazol-2-yl)benzamide] results in decreased expression of SH3GL2 mRNA (PMID 27188386)
- [NOG protein co-treated with the compound co-treated with dorsomorphin co-treated with 4-(5-benzo(1,3)dioxol-5-yl-4-pyridin-2-yl-1H-imidazol-2-yl)benzamide] results in decreased expression of SHANK3 mRNA (PMID 27188386)
- [NOG protein co-treated with the compound co-treated with dorsomorphin co-treated with 4-(5-benzo(1,3)dioxol-5-yl-4-pyridin-2-yl-1H-imidazol-2-yl)benzamide] results in decreased expression of SHISA2 mRNA (PMID 27188386)
- [NOG protein co-treated with the compound co-treated with dorsomorphin co-treated with 4-(5-benzo(1,3)dioxol-5-yl-4-pyridin-2-yl-1H-imidazol-2-yl)benzamide] results in decreased expression of SHISA6 mRNA (PMID 27188386)
- [NOG protein co-treated with the compound co-treated with dorsomorphin co-treated with 4-(5-benzo(1,3)dioxol-5-yl-4-pyridin-2-yl-1H-imidazol-2-yl)benzamide] results in decreased expression of SHISAL1 mRNA (PMID 27188386)
- [NOG protein co-treated with the compound co-treated with dorsomorphin co-treated with 4-(5-benzo(1,3)dioxol-5-yl-4-pyridin-2-yl-1H-imidazol-2-yl)benzamide] results in decreased expression of SIN3A mRNA (PMID 27188386)
- [NOG protein co-treated with the compound co-treated with dorsomorphin co-treated with 4-(5-benzo(1,3)dioxol-5-yl-4-pyridin-2-yl-1H-imidazol-2-yl)benzamide] results in decreased expression of SINHCAF mRNA (PMID 27188386)
- [NOG protein co-treated with the compound co-treated with dorsomorphin co-treated with 4-(5-benzo(1,3)dioxol-5-yl-4-pyridin-2-yl-1H-imidazol-2-yl)benzamide] results in decreased expression of SIX3-AS1 mRNA (PMID 27188386)
- [NOG protein co-treated with the compound co-treated with dorsomorphin co-treated with 4-(5-benzo(1,3)dioxol-5-yl-4-pyridin-2-yl-1H-imidazol-2-yl)benzamide] results in decreased expression of SIX3 mRNA (PMID 27188386)
- [NOG protein co-treated with the compound co-treated with dorsomorphin co-treated with 4-(5-benzo(1,3)dioxol-5-yl-4-pyridin-2-yl-1H-imidazol-2-yl)benzamide] results in decreased expression of SIX5 mRNA (PMID 27188386)
- [NOG protein co-treated with the compound co-treated with dorsomorphin co-treated with 4-(5-benzo(1,3)dioxol-5-yl-4-pyridin-2-yl-1H-imidazol-2-yl)benzamide] results in decreased expression of SKIDA1 mRNA (PMID 27188386)
- [NOG protein co-treated with the compound co-treated with dorsomorphin co-treated with 4-(5-benzo(1,3)dioxol-5-yl-4-pyridin-2-yl-1H-imidazol-2-yl)benzamide] results in decreased expression of SKP2 mRNA (PMID 27188386)
- [NOG protein co-treated with the compound co-treated with dorsomorphin co-treated with 4-(5-benzo(1,3)dioxol-5-yl-4-pyridin-2-yl-1H-imidazol-2-yl)benzamide] results in decreased expression of SLAIN1 mRNA (PMID 27188386)
- [NOG protein co-treated with the compound co-treated with dorsomorphin co-treated with 4-(5-benzo(1,3)dioxol-5-yl-4-pyridin-2-yl-1H-imidazol-2-yl)benzamide] results in decreased expression of SLAIN2 mRNA (PMID 27188386)
- [NOG protein co-treated with the compound co-treated with dorsomorphin co-treated with 4-(5-benzo(1,3)dioxol-5-yl-4-pyridin-2-yl-1H-imidazol-2-yl)benzamide] results in decreased expression of SLC16A2 mRNA (PMID 27188386)
- [NOG protein co-treated with the compound co-treated with dorsomorphin co-treated with 4-(5-benzo(1,3)dioxol-5-yl-4-pyridin-2-yl-1H-imidazol-2-yl)benzamide] results in decreased expression of SLC16A5 mRNA (PMID 27188386)
- [NOG protein co-treated with the compound co-treated with dorsomorphin co-treated with 4-(5-benzo(1,3)dioxol-5-yl-4-pyridin-2-yl-1H-imidazol-2-yl)benzamide] results in decreased expression of SLC16A9 mRNA (PMID 27188386)
- [NOG protein co-treated with the compound co-treated with dorsomorphin co-treated with 4-(5-benzo(1,3)dioxol-5-yl-4-pyridin-2-yl-1H-imidazol-2-yl)benzamide] results in decreased expression of SLC18A2 mRNA (PMID 27188386)
- [NOG protein co-treated with the compound co-treated with dorsomorphin co-treated with 4-(5-benzo(1,3)dioxol-5-yl-4-pyridin-2-yl-1H-imidazol-2-yl)benzamide] results in decreased expression of SLC1A2 mRNA (PMID 27188386)
- [NOG protein co-treated with the compound co-treated with dorsomorphin co-treated with 4-(5-benzo(1,3)dioxol-5-yl-4-pyridin-2-yl-1H-imidazol-2-yl)benzamide] results in decreased expression of SLC1A6 mRNA (PMID 27188386)
- [NOG protein co-treated with the compound co-treated with dorsomorphin co-treated with 4-(5-benzo(1,3)dioxol-5-yl-4-pyridin-2-yl-1H-imidazol-2-yl)benzamide] results in decreased expression of SLC25A21-AS1 mRNA (PMID 27188386)
- [NOG protein co-treated with the compound co-treated with dorsomorphin co-treated with 4-(5-benzo(1,3)dioxol-5-yl-4-pyridin-2-yl-1H-imidazol-2-yl)benzamide] results in decreased expression of SLC25A27 mRNA (PMID 27188386)
- [NOG protein co-treated with the compound co-treated with dorsomorphin co-treated with 4-(5-benzo(1,3)dioxol-5-yl-4-pyridin-2-yl-1H-imidazol-2-yl)benzamide] results in decreased expression of SLC25A53 mRNA (PMID 27188386)
- [NOG protein co-treated with the compound co-treated with dorsomorphin co-treated with 4-(5-benzo(1,3)dioxol-5-yl-4-pyridin-2-yl-1H-imidazol-2-yl)benzamide] results in decreased expression of SLC32A1 mRNA (PMID 27188386)
- [NOG protein co-treated with the compound co-treated with dorsomorphin co-treated with 4-(5-benzo(1,3)dioxol-5-yl-4-pyridin-2-yl-1H-imidazol-2-yl)benzamide] results in decreased expression of SLC35D4 mRNA (PMID 27188386)
- [NOG protein co-treated with the compound co-treated with dorsomorphin co-treated with 4-(5-benzo(1,3)dioxol-5-yl-4-pyridin-2-yl-1H-imidazol-2-yl)benzamide] results in decreased expression of SLC35E2A mRNA (PMID 27188386)
- [NOG protein co-treated with the compound co-treated with dorsomorphin co-treated with 4-(5-benzo(1,3)dioxol-5-yl-4-pyridin-2-yl-1H-imidazol-2-yl)benzamide] results in decreased expression of SLC35F3 mRNA (PMID 27188386)
- [NOG protein co-treated with the compound co-treated with dorsomorphin co-treated with 4-(5-benzo(1,3)dioxol-5-yl-4-pyridin-2-yl-1H-imidazol-2-yl)benzamide] results in decreased expression of SLC35G1 mRNA (PMID 27188386)
- [NOG protein co-treated with the compound co-treated with dorsomorphin co-treated with 4-(5-benzo(1,3)dioxol-5-yl-4-pyridin-2-yl-1H-imidazol-2-yl)benzamide] results in decreased expression of SLC39A10 mRNA (PMID 27188386)
- [NOG protein co-treated with the compound co-treated with dorsomorphin co-treated with 4-(5-benzo(1,3)dioxol-5-yl-4-pyridin-2-yl-1H-imidazol-2-yl)benzamide] results in decreased expression of SLC3A1 mRNA (PMID 27188386)
- [NOG protein co-treated with the compound co-treated with dorsomorphin co-treated with 4-(5-benzo(1,3)dioxol-5-yl-4-pyridin-2-yl-1H-imidazol-2-yl)benzamide] results in decreased expression of SLC4A11 mRNA (PMID 27188386)
- [NOG protein co-treated with the compound co-treated with dorsomorphin co-treated with 4-(5-benzo(1,3)dioxol-5-yl-4-pyridin-2-yl-1H-imidazol-2-yl)benzamide] results in decreased expression of SLC4A8 mRNA (PMID 27188386)
- [NOG protein co-treated with the compound co-treated with dorsomorphin co-treated with 4-(5-benzo(1,3)dioxol-5-yl-4-pyridin-2-yl-1H-imidazol-2-yl)benzamide] results in decreased expression of SLC6A11 mRNA (PMID 27188386)
- [NOG protein co-treated with the compound co-treated with dorsomorphin co-treated with 4-(5-benzo(1,3)dioxol-5-yl-4-pyridin-2-yl-1H-imidazol-2-yl)benzamide] results in decreased expression of SLC6A15 mRNA (PMID 27188386)
- [NOG protein co-treated with the compound co-treated with dorsomorphin co-treated with 4-(5-benzo(1,3)dioxol-5-yl-4-pyridin-2-yl-1H-imidazol-2-yl)benzamide] results in decreased expression of SLC6A8 mRNA (PMID 27188386)
- [NOG protein co-treated with the compound co-treated with dorsomorphin co-treated with 4-(5-benzo(1,3)dioxol-5-yl-4-pyridin-2-yl-1H-imidazol-2-yl)benzamide] results in decreased expression of SLC7A3 mRNA (PMID 27188386)
- [NOG protein co-treated with the compound co-treated with dorsomorphin co-treated with 4-(5-benzo(1,3)dioxol-5-yl-4-pyridin-2-yl-1H-imidazol-2-yl)benzamide] results in decreased expression of SLC8A2 mRNA (PMID 27188386)
- [NOG protein co-treated with the compound co-treated with dorsomorphin co-treated with 4-(5-benzo(1,3)dioxol-5-yl-4-pyridin-2-yl-1H-imidazol-2-yl)benzamide] results in decreased expression of SLC9A3-OT1 mRNA (PMID 27188386)
- [NOG protein co-treated with the compound co-treated with dorsomorphin co-treated with 4-(5-benzo(1,3)dioxol-5-yl-4-pyridin-2-yl-1H-imidazol-2-yl)benzamide] results in decreased expression of SLC9B2 mRNA (PMID 27188386)
- [NOG protein co-treated with the compound co-treated with dorsomorphin co-treated with 4-(5-benzo(1,3)dioxol-5-yl-4-pyridin-2-yl-1H-imidazol-2-yl)benzamide] results in decreased expression of SLCO1A2 mRNA (PMID 27188386)
- [NOG protein co-treated with the compound co-treated with dorsomorphin co-treated with 4-(5-benzo(1,3)dioxol-5-yl-4-pyridin-2-yl-1H-imidazol-2-yl)benzamide] results in decreased expression of SLF1 mRNA (PMID 27188386)
- [NOG protein co-treated with the compound co-treated with dorsomorphin co-treated with 4-(5-benzo(1,3)dioxol-5-yl-4-pyridin-2-yl-1H-imidazol-2-yl)benzamide] results in decreased expression of SLITRK1 mRNA (PMID 27188386)
- [NOG protein co-treated with the compound co-treated with dorsomorphin co-treated with 4-(5-benzo(1,3)dioxol-5-yl-4-pyridin-2-yl-1H-imidazol-2-yl)benzamide] results in decreased expression of SMAD2 mRNA (PMID 27188386)
- [NOG protein co-treated with the compound co-treated with dorsomorphin co-treated with 4-(5-benzo(1,3)dioxol-5-yl-4-pyridin-2-yl-1H-imidazol-2-yl)benzamide] results in decreased expression of SMAD4 mRNA (PMID 27188386)
- [NOG protein co-treated with the compound co-treated with dorsomorphin co-treated with 4-(5-benzo(1,3)dioxol-5-yl-4-pyridin-2-yl-1H-imidazol-2-yl)benzamide] results in decreased expression of SMC1A mRNA (PMID 27188386)
- [NOG protein co-treated with the compound co-treated with dorsomorphin co-treated with 4-(5-benzo(1,3)dioxol-5-yl-4-pyridin-2-yl-1H-imidazol-2-yl)benzamide] results in decreased expression of SMIM17 mRNA (PMID 27188386)
- [NOG protein co-treated with the compound co-treated with dorsomorphin co-treated with 4-(5-benzo(1,3)dioxol-5-yl-4-pyridin-2-yl-1H-imidazol-2-yl)benzamide] results in decreased expression of SMOC1 mRNA (PMID 27188386)
- [NOG protein co-treated with the compound co-treated with dorsomorphin co-treated with 4-(5-benzo(1,3)dioxol-5-yl-4-pyridin-2-yl-1H-imidazol-2-yl)benzamide] results in decreased expression of SNCAIP mRNA (PMID 27188386)
- [NOG protein co-treated with the compound co-treated with dorsomorphin co-treated with 4-(5-benzo(1,3)dioxol-5-yl-4-pyridin-2-yl-1H-imidazol-2-yl)benzamide] results in decreased expression of SNRK mRNA (PMID 27188386)
- [NOG protein co-treated with the compound co-treated with dorsomorphin co-treated with 4-(5-benzo(1,3)dioxol-5-yl-4-pyridin-2-yl-1H-imidazol-2-yl)benzamide] results in decreased expression of SNRPA mRNA (PMID 27188386)
- [NOG protein co-treated with the compound co-treated with dorsomorphin co-treated with 4-(5-benzo(1,3)dioxol-5-yl-4-pyridin-2-yl-1H-imidazol-2-yl)benzamide] results in decreased expression of SOAT1 mRNA (PMID 27188386)
- [NOG protein co-treated with the compound co-treated with dorsomorphin co-treated with 4-(5-benzo(1,3)dioxol-5-yl-4-pyridin-2-yl-1H-imidazol-2-yl)benzamide] results in decreased expression of SOBP mRNA (PMID 27188386)
- [NOG protein co-treated with the compound co-treated with dorsomorphin co-treated with 4-(5-benzo(1,3)dioxol-5-yl-4-pyridin-2-yl-1H-imidazol-2-yl)benzamide] results in decreased expression of SORCS1 mRNA (PMID 27188386)
- [NOG protein co-treated with the compound co-treated with dorsomorphin co-treated with 4-(5-benzo(1,3)dioxol-5-yl-4-pyridin-2-yl-1H-imidazol-2-yl)benzamide] results in decreased expression of SORCS2 mRNA (PMID 27188386)
- [NOG protein co-treated with the compound co-treated with dorsomorphin co-treated with 4-(5-benzo(1,3)dioxol-5-yl-4-pyridin-2-yl-1H-imidazol-2-yl)benzamide] results in decreased expression of SORL1 mRNA (PMID 27188386)
- [NOG protein co-treated with the compound co-treated with dorsomorphin co-treated with 4-(5-benzo(1,3)dioxol-5-yl-4-pyridin-2-yl-1H-imidazol-2-yl)benzamide] results in decreased expression of SOX10 mRNA (PMID 27188386)
- [NOG protein co-treated with the compound co-treated with dorsomorphin co-treated with 4-(5-benzo(1,3)dioxol-5-yl-4-pyridin-2-yl-1H-imidazol-2-yl)benzamide] results in decreased expression of SOX11 mRNA (PMID 27188386)
- [NOG protein co-treated with the compound co-treated with dorsomorphin co-treated with 4-(5-benzo(1,3)dioxol-5-yl-4-pyridin-2-yl-1H-imidazol-2-yl)benzamide] results in decreased expression of SOX21 mRNA (PMID 27188386)
- [NOG protein co-treated with the compound co-treated with dorsomorphin co-treated with 4-(5-benzo(1,3)dioxol-5-yl-4-pyridin-2-yl-1H-imidazol-2-yl)benzamide] results in decreased expression of SOX2 mRNA (PMID 27188386)
- [NOG protein co-treated with the compound co-treated with dorsomorphin co-treated with 4-(5-benzo(1,3)dioxol-5-yl-4-pyridin-2-yl-1H-imidazol-2-yl)benzamide] results in decreased expression of SOX2-OT mRNA (PMID 27188386)
- [NOG protein co-treated with the compound co-treated with dorsomorphin co-treated with 4-(5-benzo(1,3)dioxol-5-yl-4-pyridin-2-yl-1H-imidazol-2-yl)benzamide] results in decreased expression of SOX3 mRNA (PMID 27188386)
- [NOG protein co-treated with the compound co-treated with dorsomorphin co-treated with 4-(5-benzo(1,3)dioxol-5-yl-4-pyridin-2-yl-1H-imidazol-2-yl)benzamide] results in decreased expression of SOX5 mRNA (PMID 27188386)
- [NOG protein co-treated with the compound co-treated with dorsomorphin co-treated with 4-(5-benzo(1,3)dioxol-5-yl-4-pyridin-2-yl-1H-imidazol-2-yl)benzamide] results in decreased expression of SOX6 mRNA (PMID 27188386)
- [NOG protein co-treated with the compound co-treated with dorsomorphin co-treated with 4-(5-benzo(1,3)dioxol-5-yl-4-pyridin-2-yl-1H-imidazol-2-yl)benzamide] results in decreased expression of SOX8 mRNA (PMID 27188386)
- [NOG protein co-treated with the compound co-treated with dorsomorphin co-treated with 4-(5-benzo(1,3)dioxol-5-yl-4-pyridin-2-yl-1H-imidazol-2-yl)benzamide] results in decreased expression of SP4 mRNA (PMID 27188386)
- [NOG protein co-treated with the compound co-treated with dorsomorphin co-treated with 4-(5-benzo(1,3)dioxol-5-yl-4-pyridin-2-yl-1H-imidazol-2-yl)benzamide] results in decreased expression of SP5 mRNA (PMID 27188386)
- [NOG protein co-treated with the compound co-treated with dorsomorphin co-treated with 4-(5-benzo(1,3)dioxol-5-yl-4-pyridin-2-yl-1H-imidazol-2-yl)benzamide] results in decreased expression of SP8 mRNA (PMID 27188386)
- [NOG protein co-treated with the compound co-treated with dorsomorphin co-treated with 4-(5-benzo(1,3)dioxol-5-yl-4-pyridin-2-yl-1H-imidazol-2-yl)benzamide] results in decreased expression of SPA17 mRNA (PMID 27188386)
- [NOG protein co-treated with the compound co-treated with dorsomorphin co-treated with 4-(5-benzo(1,3)dioxol-5-yl-4-pyridin-2-yl-1H-imidazol-2-yl)benzamide] results in decreased expression of SPAG4 mRNA (PMID 27188386)
- [NOG protein co-treated with the compound co-treated with dorsomorphin co-treated with 4-(5-benzo(1,3)dioxol-5-yl-4-pyridin-2-yl-1H-imidazol-2-yl)benzamide] results in decreased expression of SPAG6 mRNA (PMID 27188386)
- [NOG protein co-treated with the compound co-treated with dorsomorphin co-treated with 4-(5-benzo(1,3)dioxol-5-yl-4-pyridin-2-yl-1H-imidazol-2-yl)benzamide] results in decreased expression of SPATA7 mRNA (PMID 27188386)
- [NOG protein co-treated with the compound co-treated with dorsomorphin co-treated with 4-(5-benzo(1,3)dioxol-5-yl-4-pyridin-2-yl-1H-imidazol-2-yl)benzamide] results in decreased expression of SPIN3 mRNA (PMID 27188386)
- [NOG protein co-treated with the compound co-treated with dorsomorphin co-treated with 4-(5-benzo(1,3)dioxol-5-yl-4-pyridin-2-yl-1H-imidazol-2-yl)benzamide] results in decreased expression of SPINK2 mRNA (PMID 27188386)
- [NOG protein co-treated with the compound co-treated with dorsomorphin co-treated with 4-(5-benzo(1,3)dioxol-5-yl-4-pyridin-2-yl-1H-imidazol-2-yl)benzamide] results in decreased expression of SPON1 mRNA (PMID 27188386)
- [NOG protein co-treated with the compound co-treated with dorsomorphin co-treated with 4-(5-benzo(1,3)dioxol-5-yl-4-pyridin-2-yl-1H-imidazol-2-yl)benzamide] results in decreased expression of SPON2 mRNA (PMID 27188386)
- [NOG protein co-treated with the compound co-treated with dorsomorphin co-treated with 4-(5-benzo(1,3)dioxol-5-yl-4-pyridin-2-yl-1H-imidazol-2-yl)benzamide] results in decreased expression of SPRED1 mRNA (PMID 27188386)
- [NOG protein co-treated with the compound co-treated with dorsomorphin co-treated with 4-(5-benzo(1,3)dioxol-5-yl-4-pyridin-2-yl-1H-imidazol-2-yl)benzamide] results in decreased expression of SPRY1 mRNA (PMID 27188386)
- [NOG protein co-treated with the compound co-treated with dorsomorphin co-treated with 4-(5-benzo(1,3)dioxol-5-yl-4-pyridin-2-yl-1H-imidazol-2-yl)benzamide] results in decreased expression of SQLE mRNA (PMID 27188386)
- [NOG protein co-treated with the compound co-treated with dorsomorphin co-treated with 4-(5-benzo(1,3)dioxol-5-yl-4-pyridin-2-yl-1H-imidazol-2-yl)benzamide] results in decreased expression of SRCIN1 mRNA (PMID 27188386)
- [NOG protein co-treated with the compound co-treated with dorsomorphin co-treated with 4-(5-benzo(1,3)dioxol-5-yl-4-pyridin-2-yl-1H-imidazol-2-yl)benzamide] results in decreased expression of SREK1IP1 mRNA (PMID 27188386)
- [NOG protein co-treated with the compound co-treated with dorsomorphin co-treated with 4-(5-benzo(1,3)dioxol-5-yl-4-pyridin-2-yl-1H-imidazol-2-yl)benzamide] results in decreased expression of SRGAP3 mRNA (PMID 27188386)
- [NOG protein co-treated with the compound co-treated with dorsomorphin co-treated with 4-(5-benzo(1,3)dioxol-5-yl-4-pyridin-2-yl-1H-imidazol-2-yl)benzamide] results in decreased expression of SRSF12 mRNA (PMID 27188386)
- [NOG protein co-treated with the compound co-treated with dorsomorphin co-treated with 4-(5-benzo(1,3)dioxol-5-yl-4-pyridin-2-yl-1H-imidazol-2-yl)benzamide] results in decreased expression of SRSF3 mRNA (PMID 27188386)
- [NOG protein co-treated with the compound co-treated with dorsomorphin co-treated with 4-(5-benzo(1,3)dioxol-5-yl-4-pyridin-2-yl-1H-imidazol-2-yl)benzamide] results in decreased expression of SRSF5 mRNA (PMID 27188386)
- [NOG protein co-treated with the compound co-treated with dorsomorphin co-treated with 4-(5-benzo(1,3)dioxol-5-yl-4-pyridin-2-yl-1H-imidazol-2-yl)benzamide] results in decreased expression of SRSF7 mRNA (PMID 27188386)
- [NOG protein co-treated with the compound co-treated with dorsomorphin co-treated with 4-(5-benzo(1,3)dioxol-5-yl-4-pyridin-2-yl-1H-imidazol-2-yl)benzamide] results in decreased expression of SSBP2 mRNA (PMID 27188386)
- [NOG protein co-treated with the compound co-treated with dorsomorphin co-treated with 4-(5-benzo(1,3)dioxol-5-yl-4-pyridin-2-yl-1H-imidazol-2-yl)benzamide] results in decreased expression of SSTR2 mRNA (PMID 27188386)
- [NOG protein co-treated with the compound co-treated with dorsomorphin co-treated with 4-(5-benzo(1,3)dioxol-5-yl-4-pyridin-2-yl-1H-imidazol-2-yl)benzamide] results in decreased expression of SSX2IP mRNA (PMID 27188386)
- [NOG protein co-treated with the compound co-treated with dorsomorphin co-treated with 4-(5-benzo(1,3)dioxol-5-yl-4-pyridin-2-yl-1H-imidazol-2-yl)benzamide] results in decreased expression of ST6GAL1 mRNA (PMID 27188386)
- [NOG protein co-treated with the compound co-treated with dorsomorphin co-treated with 4-(5-benzo(1,3)dioxol-5-yl-4-pyridin-2-yl-1H-imidazol-2-yl)benzamide] results in decreased expression of ST6GALNAC5 mRNA (PMID 27188386)
- [NOG protein co-treated with the compound co-treated with dorsomorphin co-treated with 4-(5-benzo(1,3)dioxol-5-yl-4-pyridin-2-yl-1H-imidazol-2-yl)benzamide] results in decreased expression of ST8SIA2 mRNA (PMID 27188386)
- [NOG protein co-treated with the compound co-treated with dorsomorphin co-treated with 4-(5-benzo(1,3)dioxol-5-yl-4-pyridin-2-yl-1H-imidazol-2-yl)benzamide] results in decreased expression of STAR mRNA (PMID 27188386)
- [NOG protein co-treated with the compound co-treated with dorsomorphin co-treated with 4-(5-benzo(1,3)dioxol-5-yl-4-pyridin-2-yl-1H-imidazol-2-yl)benzamide] results in decreased expression of STAT5A mRNA (PMID 27188386)
- [NOG protein co-treated with the compound co-treated with dorsomorphin co-treated with 4-(5-benzo(1,3)dioxol-5-yl-4-pyridin-2-yl-1H-imidazol-2-yl)benzamide] results in decreased expression of STAT5B mRNA (PMID 27188386)
- [NOG protein co-treated with the compound co-treated with dorsomorphin co-treated with 4-(5-benzo(1,3)dioxol-5-yl-4-pyridin-2-yl-1H-imidazol-2-yl)benzamide] results in decreased expression of STAU2 mRNA (PMID 27188386)
- [NOG protein co-treated with the compound co-treated with dorsomorphin co-treated with 4-(5-benzo(1,3)dioxol-5-yl-4-pyridin-2-yl-1H-imidazol-2-yl)benzamide] results in decreased expression of STK32A mRNA (PMID 27188386)

Compound: Phenylmercuric Acetate (MeSH D010662)
